MNXR165436: reaction in the MetaNetX namespace

Reaction: reduced [NADPH--hemoprotein reductase] + ent-kaur-16-en-19-al + O2 = oxidized [NADPH--hemoprotein reductase] + ent-kaur-16-en-19-oate + H2O
Not balanced or not checked.
Compounds:
- reduced [NADPH--hemoprotein reductase] (MNXM1090405; rheaG:11964)
- ent-kaur-16-en-19-al (MNXM1364076; chebi:15418), C20H30O, charge 0, SMILES C=C1C[C@@]23CC[C@H]4[C@@](C)(CCC[C@@]4(C)C=O)[C@@H]2CC[C@@H]1C3
- O2 (MNXM735438; chebi:15379), O2, charge 0, SMILES O=O
- oxidized [NADPH--hemoprotein reductase] (MNXM1090406; rheaG:11965)
- ent-kaur-16-en-19-oate (MNXM728350; chebi:57297), C20H29O2, charge -1, SMILES C=C1C[C@@]23CC[C@H]4[C@@](C)(CCC[C@@]4(C)C(=O)[O-])[C@@H]2CC[C@@H]1C3
- H2O (WATER; mnx:WATER), H2O, charge 0, SMILES [H]O[H]

The same reaction in each source database:
- Rhea 10928: ent-kaur-16-en-19-al + reduced [NADPH--hemoprotein reductase] + O2 = ent-kaur-16-en-19-oate + oxidized [NADPH--hemoprotein reductase] + H2O + 2 H(+)
